Organism: Homo sapiens
Category: Metabolic

## Summary
Metabolites of Tadalafil are predicted with biotransformer.

## Proteins
Cytochrome P450 3A4 (CYP3A4, P08684)

## Compounds and other labels in the diagram
Liver; Tadalafil

## References
PMID 35536252

Pathway: Tadalafil Predicted Metabolism Pathway new (PW176141)